Glutathione S-transferase theta-4 (gene GSTT4, UniProt A8MPT4, HMDBP11756); also called GST class-theta-4

Organism: Homo sapiens
Specific function: Conjugation of reduced glutathione to a wide number of exogenous and endogenous hydrophobic electrophiles (By similarity).

Reactions:
RX+Glutathione = HX+R-S-glutathione (experimental data)

Associated metabolites:
Glutathione

Gene Ontology:
Cellular component: cytoplasm
Molecular function: glutathione transferase activity